RHEA:36647: 2-hydroxyhexadecanoyl-CoA + sphinganine = N-(2-hydroxyhexadecanoyl)-sphinganine + CoA + H(+)

Left side:
- 2-hydroxyhexadecanoyl-CoA [2-hydroxypalmitoyl-CoA(4−)]: CHEBI:74115; formula C37H62N7O18P3S, charge -4; SMILES CCCCCCCCCCCCCCC(O)C(=O)SCCNC(=O)CCNC(=O)[C@H](O)C(C)(C)COP(=O)([O-])OP(=O)([O-])OC[C@H]1O[C@@H](n2cnc3c(N)ncnc32)[C@H](O)[C@@H]1OP(=O)([O-])[O-]
- sphinganine [sphinganine(1+)]: CHEBI:57817; formula C18H40NO2, charge 1; SMILES CCCCCCCCCCCCCCC[C@@H](O)[C@@H]([NH3+])CO
Right side:
- N-(2-hydroxyhexadecanoyl)-sphinganine [N-(2-hydroxyhexadecanoyl)sphinganine]: CHEBI:67043; formula C34H69NO4, charge 0; SMILES CCCCCCCCCCCCCCC[C@@H](O)[C@H](CO)NC(=O)C(O)CCCCCCCCCCCCCC
- CoA [coenzyme A(4−)]: CHEBI:57287; formula C21H32N7O16P3S, charge -4; SMILES CC(C)(COP(=O)([O-])OP(=O)([O-])OC[C@H]1O[C@@H](n2cnc3c(N)ncnc32)[C@H](O)[C@@H]1OP(=O)([O-])[O-])[C@@H](O)C(=O)NCCC(=O)NCCS
- H(+) [hydron]: CHEBI:15378; formula H, charge 1; SMILES [H+]
Reaction SMILES (left to right): CCCCCCCCCCCCCCC(O)C(=O)SCCNC(=O)CCNC(=O)[C@H](O)C(C)(C)COP(=O)([O-])OP(=O)([O-])OC[C@H]1O[C@@H](N2C=NC3=C2N=CN=C3N)[C@H](O)[C@@H]1OP(=O)([O-])[O-].CCCCCCCCCCCCCCC[C@@H](O)[C@@H]([NH3+])CO>>CCCCCCCCCCCCCCC[C@@H](O)[C@H](CO)NC(=O)C(O)CCCCCCCCCCCCCC.CC(C)(COP(=O)([O-])OP(=O)([O-])OC[C@H]1O[C@@H](N2C=NC3=C2N=CN=C3N)[C@H](O)[C@@H]1OP(=O)([O-])[O-])[C@@H](O)C(=O)NCCC(=O)NCCS.[H+]
Status: approved, chemically balanced.
Specific form of: a 2-hydroxy-fatty acyl-CoA + sphinganine = an N-(2-hydroxyacyl)-sphinganine + CoA + H(+) (RHEA:80859)

Enzymes curated in Swiss-Prot (2 proteins, 2 organisms):
- Homo sapiens (Human): CERS5, Ceramide synthase 5 (Q8N5B7; physiological direction left-to-right; experimental; PMID:22144673)
- Mus musculus (Mouse): Cers5, Ceramide synthase 5 (Q9D6K9; physiological direction left-to-right; by similarity)

Literature: PMID:18541923
